MNXR136570: di-/tripeptide transporter (hydrophobic (branched-chain amino acid) residues)

Reaction: TPEP [side 1] + H(+) [side 1] + ADP [side 1] + phosphate [side 1] = TPEP [side 2] + ATP [side 1] + H2O [side 1]
Mass and charge balanced. Transport between compartments.
Compounds:
- TPEP (MNXM13051; seedM:cpd11646)
- H(+) (MNXM1; mnx:PROTON), H, charge 1, SMILES [H+]
- ADP (MNXM40333; chebi:456216), C10H12N5O10P2, charge -3, SMILES NC1=NC=NC2=C1N=CN2[C@@H]1O[C@H](COP(=O)([O-])OP(=O)([O-])[O-])[C@@H](O)[C@H]1O
- phosphate (MNXM9; chebi:43474), HO4P, charge -2, SMILES [H]OP(=O)([O-])[O-]
- ATP (MNXM3; chebi:30616), C10H12N5O13P3, charge -4, SMILES NC1=NC=NC2=C1N=CN2[C@@H]1O[C@H](COP(=O)([O-])OP(=O)([O-])OP(=O)([O-])[O-])[C@@H](O)[C@H]1O
- H2O (WATER; mnx:WATER), H2O, charge 0, SMILES [H]O[H]

The same reaction in each source database:
- ModelSEED rxn11228 (di-/tripeptide transporter (hydrophobic (branched-chain amino acid) residues); rll_124): H2O [inside] + ATP [inside] + TPEP [outside] = ADP [inside] + Phosphate [inside] + H+ [inside] + TPEP [inside]
